small regulatory RNA GadY
KEGG ortholog K18525
Symbol: gadY

Functional classification:
* KEGG Orthology (KO) > Brite Hierarchies > Protein families: genetic information processing > Messenger RNA biogenesis
* KEGG Orthology (KO) > Brite Hierarchies > RNA family > Non-coding RNAs
* Messenger RNA biogenesis > Prokaryotic type > Bacterial mRNA degradation factors > Other RNA degradation factors > Bacterial Small RNA Regulators
* Non-coding RNAs > Other RNA > Unclassified

Genes in model organisms:
* Escherichia coli K-12 MG1655: gadY

References:
* Opdyke JA et al. GadY, a small-RNA regulator of acid response genes in Escherichia coli. J Bacteriol 186:6698-705 (2004) doi:10.1128/JB.186.20.6698-6705.2004
